A KEGG ortholog group

Functional classification:
- KEGG Orthology (KO) > Not Included in Pathway or Brite > Unclassified: metabolism > Enzymes with EC numbers
- Enzymes > 1. Oxidoreductases > 1.1  Acting on the CH-OH group of donors > 1.1.1  With NAD+ or NADP+ as acceptor > 1.1.1.400  this ortholog

The ortholog described above: 2-methyl-1,2-propanediol dehydrogenase
KEGG ortholog K20927
Symbol: mpdB
EC: 1.1.1.400

Cross-references:
- COG: COG2303

References:
- Lopes Ferreira N et al. Genes involved in the methyl tert-butyl ether (MTBE) metabolic pathway of Mycobacterium austroafricanum IFP 2012. Microbiology 152:1361-74 (2006) doi:10.1099/mic.0.28585-0
